Dimethylallyl diphosphate biosynthesis: steps and enzymes across species

Class: Isoprenoid biosynthesis. Curated in 472 organisms.

Sub-pathway: dimethylallyl diphosphate from (2E)-4-hydroxy-3-methylbutenyl diphosphate
Step 1 of 1:
- 4-hydroxy-3-methylbut-2-enyl diphosphate reductase (EC 1.17.7.4), 423 proteins: isopentenyl diphosphate + 2 oxidized [2Fe-2S]-[ferredoxin] + H2O = (2E)-4-hydroxy-3-methylbut-2-enyl diphosphate + 2 reduced [2Fe-2S]-[ferredoxin] + 2 H(+); dimethylallyl diphosphate + 2 oxidized [2Fe-2S]-[ferredoxin] + H2O = (2E)-4-hydroxy-3-methylbut-2-enyl diphosphate + 2 reduced [2Fe-2S]-[ferredoxin] + 2 H(+)
- 4-hydroxy-3-methylbut-2-enyl diphosphate reductase 1 (EC 1.17.7.4), 7 proteins: isopentenyl diphosphate + 2 oxidized [2Fe-2S]-[ferredoxin] + H2O = (2E)-4-hydroxy-3-methylbut-2-enyl diphosphate + 2 reduced [2Fe-2S]-[ferredoxin] + 2 H(+); dimethylallyl diphosphate + 2 oxidized [2Fe-2S]-[ferredoxin] + H2O = (2E)-4-hydroxy-3-methylbut-2-enyl diphosphate + 2 reduced [2Fe-2S]-[ferredoxin] + 2 H(+)
- 4-hydroxy-3-methylbut-2-enyl diphosphate reductase 2 (EC 1.17.7.4), 7 proteins: isopentenyl diphosphate + 2 oxidized [2Fe-2S]-[ferredoxin] + H2O = (2E)-4-hydroxy-3-methylbut-2-enyl diphosphate + 2 reduced [2Fe-2S]-[ferredoxin] + 2 H(+); dimethylallyl diphosphate + 2 oxidized [2Fe-2S]-[ferredoxin] + H2O = (2E)-4-hydroxy-3-methylbut-2-enyl diphosphate + 2 reduced [2Fe-2S]-[ferredoxin] + 2 H(+)
- 4-hydroxy-3-methylbut-2-enyl diphosphate reductase, chloroplastic (EC 1.17.7.4), 4 proteins: isopentenyl diphosphate + 2 oxidized [2Fe-2S]-[ferredoxin] + H2O = (2E)-4-hydroxy-3-methylbut-2-enyl diphosphate + 2 reduced [2Fe-2S]-[ferredoxin] + 2 H(+); dimethylallyl diphosphate + 2 oxidized [2Fe-2S]-[ferredoxin] + H2O = (2E)-4-hydroxy-3-methylbut-2-enyl diphosphate + 2 reduced [2Fe-2S]-[ferredoxin] + 2 H(+)
- 4-hydroxy-3-methylbut-2-enyl diphosphate reductase, apicoplast (EC 1.17.7.4), 1 protein: dimethylallyl diphosphate + 2 oxidized [2Fe-2S]-[ferredoxin] + H2O = (2E)-4-hydroxy-3-methylbut-2-enyl diphosphate + 2 reduced [2Fe-2S]-[ferredoxin] + 2 H(+); isopentenyl diphosphate + 2 oxidized [2Fe-2S]-[ferredoxin] + H2O = (2E)-4-hydroxy-3-methylbut-2-enyl diphosphate + 2 reduced [2Fe-2S]-[ferredoxin] + 2 H(+)

Sub-pathway: dimethylallyl diphosphate from isopentenyl diphosphate
Step 1 of 1:
- Isopentenyl-diphosphate Delta-isomerase (EC 5.3.3.2), 91 proteins: isopentenyl diphosphate = dimethylallyl diphosphate
- Isopentenyl-diphosphate Delta-isomerase 1 (EC 5.3.3.2), 9 proteins: isopentenyl diphosphate = dimethylallyl diphosphate
- Isopentenyl-diphosphate delta-isomerase (EC 5.3.3.2), 4 proteins: isopentenyl diphosphate = dimethylallyl diphosphate
- Isopentenyl-diphosphate Delta-isomerase II (EC 5.3.3.2), 3 proteins: isopentenyl diphosphate = dimethylallyl diphosphate
- Isopentenyl-diphosphate Delta-isomerase 2 (EC 5.3.3.2), 2 proteins: isopentenyl diphosphate = dimethylallyl diphosphate
- Isopentenyl-diphosphate Delta-isomerase I (EC 5.3.3.2), 2 proteins: isopentenyl diphosphate = dimethylallyl diphosphate
- Isopentenyl-diphosphate delta-isomerase 2 (EC 5.3.3.2), 2 proteins: isopentenyl diphosphate = dimethylallyl diphosphate
- Isopentenyl-diphosphate Delta-isomerase 1, chloroplastic (EC 5.3.3.2), 1 protein: isopentenyl diphosphate = dimethylallyl diphosphate
- Isopentenyl-diphosphate Delta-isomerase I, chloroplastic (EC 5.3.3.2), 1 protein: isopentenyl diphosphate = dimethylallyl diphosphate
- Isopentenyl-diphosphate Delta-isomerase II, chloroplastic (EC 5.3.3.2), 1 protein: isopentenyl diphosphate = dimethylallyl diphosphate
- Isopentenyl-diphosphate delta-isomerase idi1 (EC 5.3.3.2), 1 protein: isopentenyl diphosphate = dimethylallyl diphosphate
- Isopentenyl-diphosphate delta-isomerase IDI1 (EC 5.3.3.2), 1 protein: isopentenyl diphosphate = dimethylallyl diphosphate
